Drug: Temsavir (USAN/INN)
KEGG drug D10734

## Properties
Formula: C24H23N7O4
Exact mass: 473.1812
Mol weight: 473.48

## Efficacy
Antiviral

## Targets
HIV-1 gp120

## Pathways of the targets
Viral genome structure (ko03230)
Viral life cycle - HIV-1 (ko03250)
Virion - Human immunodeficiency virus (ko03260)
Viral protein interaction with cytokine and cytokine receptor (ko04061)
Human immunodeficiency virus 1 infection (ko05170)

## Metabolism
Enzyme: CYP3A
Transporter: ABCB1, ABCG2

## Interactions
Transporter inhibition: ABCG2, SLCO1B1, SLCO1B3

## Class
Metabolizing enzyme substrate
DG01633  CYP3A/CYP3A4 substrate
Transporter substrate
DG01665  ABCB1 substrate
DG01913  ABCG2 substrate
Transporter inhibitor
DG02862  ABCG2 inhibitor
DG02865  SLCO1B1 inhibitor
DG02907  SLCO1B3 inhibitor

## Classification
Drug groups > Metabolizing enzyme substrate > DG01633  CYP3A/CYP3A4 substrate > DG01860  Temsavir
Drug groups > Transporter substrate > DG01665  ABCB1 substrate > DG01860  Temsavir
Drug groups > Transporter substrate > DG01913  ABCG2 substrate > DG01860  Temsavir
Drug groups > Transporter inhibitor > DG02862  ABCG2 inhibitor > DG01860  Temsavir
Drug groups > Transporter inhibitor > DG02865  SLCO1B1 inhibitor > DG01860  Temsavir
Drug groups > Transporter inhibitor > DG02907  SLCO1B3 inhibitor > DG01860  Temsavir
Antimicrobials > Antivirals > Entry, fusion or uncoating inhibitor > HIV gp41/gp120
Drug metabolizing enzymes and transporters [br08309.html] > Drug metabolizing enzymes
Drug metabolizing enzymes and transporters [br08309.html] > Drug transporters
Prodrugs [br08324.html]

## Comment
HIV-1 attachment inhibitor
Treatment of HIV
Same as: C21558
Chemical structure group: DG01860
Product (DG01860): D10708<US>

## Cross-references
CAS: 701213-36-7
PubChem: 254741695
PDB-CCD: 83J[PDBj]
